FAR5, fatty acyl-CoA reductase 5 (Arabidopsis thaliana)
=======================================================

Lipid-related gene in the LIPID MAPS Proteome Database (LMP010979). Gene ID 823580. UniProt Q0WRB0.

Synonyms: fatty acid reductase 5
Alternate names: fatty acyl-CoA reductase 5
EC Number: 1.2.1.n2
Summary: Encodes a member of the eight-member gene family encoding alcohol-forming fatty acyl-CoA reductases (FARs) identified in Arabidopsis thaliana. Three of the FARs, FAR1 (At5g22500), FAR4 (At3g44540) and FAR5 (At3g44550), are shown to generate the fatty alcohols found in root, seed coat, and wound-induced leaf tissue.
Catalytic Activity: Hexadecanal + CoA + NADP(+) = hexadecanoyl-CoA + NADPH.
Function: Catalyzes the reduction of fatty acyl-CoA to fatty alcohols. {ECO:0000250}.
Similarity: Belongs to the fatty acyl-CoA reductase family. {ECO:0000305}.
KEGG pathways: Cutin, suberine and wax biosynthesis; Peroxisome
Reactome pathways: Plasmalogen biosynthesis
GO function: fatty-acyl-CoA reductase (alcohol-forming) activity (IEA); long-chain-fatty-acyl-CoA reductase activity (IDA)
GO process: lipid metabolic process (IEA); response to salt stress (IEP); response to wounding (IEP); suberin biosynthetic process (IMP)
Domains: Fatty acyl-CoA reductase; Male sterility, NAD-binding; NAD(P)-binding domain